alkylnitronates degradation (MetaCyc pathway; reactions matched in BKMS-react)

1. ethylnitronate + O2 + FMNH2 = acetaldehyde + nitrite + FMN + H2O
   enzyme: nitronate monooxygenase (EC 1.13.12.16) [Saccharomyces cerevisiae S288C YJR149W]; nitroalkane oxidase (EC 1.7.3.1)
   note: Previously classified as 2-nitropropane dioxygenase (EC 1.13.11.32).; natural substrates
   ids: KEGG R00025; MetaCyc 2-NITROPROPANE-DIOXYGENASE-RXN; BRENDA BR47600
2. NH3 + 3 NADP+ + 2 H2O = nitrite + 3 NADPH + 5 H+
   enzyme: nitrite reductase [NAD(P)H] (EC 1.7.1.4) [Bacillus subtilis subsp. subtilis str. 168 nasD, nasE]; ferredoxin-nitrite reductase (EC 1.7.7.1) [Arabidopsis thaliana NIR1]; assimilatory sulfite reductase (NADPH) (EC 1.8.1.2) [Saccharomyces cerevisiae S288C MET10, MET5; Escherichia coli K-12 cysI, cysJ; Bacillus subtilis subsp. subtilis str. 168 cysI, cysJ]
   note: NADH (see R00787)   NH3 + H2O <=> NH4OH; natural substrates
   ids: KEGG R00789; MetaCyc RXN0-6377; BRENDA BR36928
3. NH3 + 3 NAD+ + 2 H2O = nitrite + 3 NADH + 5 H+
   enzyme: hydroxylamine reductase (NADH) (EC 1.7.1.10); nitrite reductase (NADH) (EC 1.7.1.15) [Escherichia coli K-12 nirB, nirD]; nitrite reductase [NAD(P)H] (EC 1.7.1.4) [Bacillus subtilis subsp. subtilis str. 168 nasD, nasE]
   note: NADPH (see R00789)   NH3 + H2O <=> NH4OH; natural substrates
   ids: KEGG R00787; MetaCyc RXN-13854,RXN0-6377_WOP; BRENDA BR36928_WOP
Gene names in square brackets are Swiss-Prot proteins with that EC number.